Caption: Schematic model for the pathway.
Paper: Inactivation of nuclear GSK3β by Ser389 phosphorylation promotes lymphocyte fitness during DNA double-strand break response. Tina M. Thornton, et al. Nat Commun. 2016;7:10553. PMC4740185, F8
Pathway figure: Inactivation of nuclear GSK3B by Ser389 phosphorylation promotes lymphocyte fitness during DNA double-strand break response
